Ortholog: oxidoreductase
KEGG ortholog K17290
Symbol: HTATIP2
EC: 1.1.1.-

[Functional classification]
* KEGG Orthology (KO) > Brite Hierarchies > Protein families: signaling and cellular processes > Exosome
* Exosome > Exosomal proteins > Exosomal proteins of breast cancer cells

[Genes in model organisms]
* Homo sapiens (human): HTATIP2
* Mus musculus (house mouse): Htatip2
* Caenorhabditis elegans (nematode): C33F10.14
* Rattus norvegicus (rat): Htatip2
* Danio rerio (zebrafish): htatip2

[Cross-references]
* COG: COG0702

[References]
* NicAmhlaoibh R and Shtivelman E. Metastasis suppressor CC3 inhibits angiogenic properties of tumor cells in vitro. Oncogene 20:270-5 (2001) PMID:11313954
